Organism: Homo sapiens

Regulation collected from pathway and interaction resources:
1. CDK1 (Cyclin-dependent kinase 1) activates (majority of sources) or inhibits [this gene product] [HPRD, HPRD-phos, PhosphoPoint, PhosphoSite, SIGNOR, dbPTM, iPTMnet, phosphoELM; PMID 16247472, 18669648, 16170345, 21189248, 22172673, 22898780]
2. PLK1 (Serine/threonine-protein kinase PLK1) activates [this gene product] [HPRD, HPRD-phos, PhosphoPoint, PhosphoSite, SIGNOR, SPIKE, iPTMnet, phosphoELM; PMID 16247472, 18669648, 17488623, 17332740]
3. CCNB1+CDK1 complex activates (majority of sources) or inhibits [this gene product] [SIGNOR; PMID 16170345, 16247472]
4. PRKCI (Protein kinase C iota type) activates [this gene product] [HPRD, PhosphoSite, SIGNOR, iPTMnet, phosphoELM; PMID 21189248]
5. CUX1 (Homeobox protein cut-like 1) activates (majority of sources) or inhibits [this gene product] [DoRothEA-A, ExTRI, HTRI, HTRIdb, Pavlidis2021, TFactS, TRRUST, DoRothEA confidence A; PMID 19015243, 21886810]
6. CUX1 (Protein CASP) activates (majority of sources) or inhibits [this gene product] [DoRothEA-A, ExTRI, HTRI, HTRIdb, Pavlidis2021, TFactS, TRRUST, DoRothEA confidence A; PMID 19015243, 21886810]
7. E2F1 (Transcription factor E2F1) induces transcription of [this gene product] [DoRothEA-A, ExTRI, HTRI, HTRIdb, NTNU.Curated, Pavlidis2021, TFactS, TRRUST, DoRothEA confidence A; PMID 19015243, 21886810]
8. AR (Androgen receptor) regulates transcription of [this gene product] [HTRIdb; PMID 20610535]
9. DMTF1 (Cyclin-D-binding Myb-like transcription factor 1) represses transcription of [this gene product] [SIGNOR; PMID 19816943]
10. E2F4 (Transcription factor E2F4) regulates transcription of [this gene product] [HTRIdb; PMID 17531812]
11. FOXP3 (Forkhead box protein P3) regulates transcription of [this gene product] [HTRIdb; PMID 20554955]
12. hsa-miR-194-5p targets the mRNA of [this gene product] [miRTarBase; PMID 31960990]
13. hsa-miR-223-3p targets the mRNA of [this gene product] [miRTarBase; PMID 23601845]
14. Phosphorylation at Thr342 by CDK1 [KEA, phosphoELM; PMID 16170345]
15. Phosphorylation at Thr359 by PRKCI [HPRD, PhosphoSite, SIGNOR, phosphoELM; PMID 21189248]
16. Phosphorylation at Thr373 by CDK1 [HPRD, PhosphoSite, SIGNOR, dbPTM, phosphoELM; PMID 16170345, 18669648]; CCNB1 [SIGNOR; PMID 16170345]
17. Phosphorylation at Thr413 by CDK1 [KEA, phosphoELM; PMID 16247472]
18. Phosphorylation at Thr444 by CDK1 [PhosphoSite, SIGNOR, dbPTM, phosphoELM; PMID 16247472]
19. Phosphorylation at Thr815 by CDK1 [HPRD, KEA, phosphoELM; PMID 16247472, 18669648]; PLK1 [HPRD, KEA; PMID 16247472, 18669648]
20. Phosphorylation at Thr846 by CDK1 [HPRD, PhosphoSite, SIGNOR, dbPTM, phosphoELM; PMID 16247472, 18669648]; CCNB1 [SIGNOR; PMID 16247472]; PLK1 [HPRD, PhosphoSite, phosphoELM]
21. Binding partners, no direction known: KLHL20 [BioGRID, HPRD, Lit-BM-17; PMID 17395875, 14668487]; NCK1 [DOMINO, SPIKE; PMID 17474147]; PARD6A [HPRD, Lit-BM-17; PMID 15254234]; PIK3R1 [DOMINO, SPIKE; PMID 17474147]; RACGAP1 [DIP, HINT, HPRD, IntAct, Lit-BM-17, SPIKE; PMID 19468300, 19468302, 22750944, 18201571, 25068414, 25486482]

Intercellular roles and location: intracellular, tight junction

Target: ECT2
Identifier: Q9H8V3
Protein name: Protein ECT2